Mitochondria-targeted Therapies
Role of Mitochondria in Cancer Immune Evasion and Potential Therapeutic Approaches. Katherine Klein, et al. Front Immunol. 2020;11:573326. PMC7596324, F1

Mitochondria-targeted Therapies. (A) Checkpoint Inhibitors. Mitochondrial activity is strongly affected by both immune checkpoints and metabolism checkpoints. Either alone or the combination of immune checkpoint inhibitors such as PD1/PDL1 and CTLA-4 inhibitors and metabolism checkpoint inhibitors such as bezafibrate (an agonist of PGC-1α/PPAR complexes) and agents target PI3K-AKT-mTOR-PGC1α pathway could enhance glycolysis and/or FAO, and proliferation in tumor-reactive T cells, or reduce glycolysis and proliferation in tumor cells. (B) OXPHOS inhibitors. Cancer cells with elevated OXPHOS metabolism was associated with increased hypoxia in tumor regions, which forms a barrier to T cell activity, increases T-cell exhaustion and decreases antitumor immunity. OXPHOS inhibitors that target the transport of electrons (complexes I, II, III, IV, and V) would alleviate antitumor resistance in process of antitumor treatment in those cancers. (C) CAR-T. The activity, survival, and persistence of a CAR-T cell are dictated by its transduced costimulatory domains. CAR-T cells with 4-1BB, IL17, and IL15 in the engineered vector evokes enhanced mitochondrial biogenesis and OXPHOS, with central memory T cells and long-term effect, whereas inclusion of CD28 and IL2 signaling evoke decreased mitochondrial biogenesis, enhanced glycolysis and favor the establishment of effector memory T cells with a short-term effect. (D) Radiation Therapy. Irradiation led to increased amounts of mtDNA and mitochondrial biogenesis. It can also inhibit mitochondrial respiration. The primary mitochondrial antioxidant enzyme, MnSOD, has been linked with radioresistance. Thus, suppression of MnSOD sensitized the cells to radiation-induced cell death. Mitochondrial dysfunction has key roles in oxidative stress via increased ROS production, which causes mitochondrial membrane depolarization and triggers intrinsic apoptosis pathways. Treatments that increase mitochondrial membrane depolarization have had pro-apoptotic effects. Mitochondrial permeability is regulated by permeability transition core complexes, which can be triggered by agents that increase cytosolic Ca2+ concentrations or stimulate ROS generation, resulting in cell death. Irradiation led to decreases in the activity of mitochondrial cell-membrane Na+-K+ and Ca2+/Mg2+ ATPase and ATP content, which in turn led to apoptosis via the intrinsic cell death pathway. Triggering of ROS generation can also promote sensitivity to radiation by stimulating the generation of ceramide, an important pro-apoptotic mediator that increases cytochrome c release and suppresses anti-apoptotic gene activity. OXPHOS, oxidative phosphorylation; CAR-T, chimeric antigen receptor T cell therapy; MnSOD, manganese superoxide dismutase; ROS, reactive oxygen species; mtDNA, mitochondrial DNA.

Candidate Homo sapiens genes, from OCR of the figure and alias matching: CTLA4, MTOR, CD28, IL2
Candidate Mus musculus genes, from OCR of the figure and alias matching: Ctla4, Mtor, Tcl1, Cd28, Il2
